Homogentisate 1,2-dioxygenase (gene HGD, UniProt Q93099, HMDBP00842, locus 3q13.33); also called Homogentisate oxygenase, Homogentisic acid oxidase, Homogentisicase

Organism: Homo sapiens
EC: 1.13.11.5
General function: Involved in homogentisate 1,2-dioxygenase activity
Domains: HgmA (PF04209)

Reactions:
Homogentisic acid + Oxygen = Maleylacetoacetic acid (experimental data; R02519)

Pathways:
Alkaptonuria (SMP00169); Disulfiram Action Pathway (SMP00429); Dopamine beta-hydroxylase deficiency (SMP00498); Hawkinsinuria (SMP00190); L-phenylalanine degradation; Monoamine oxidase-a deficiency (MAO-A) (SMP00533); Phenylalanine and Tyrosine Metabolism (SMP00008); Phenylketonuria (SMP00206); Tyrosine metabolism (map00350); Tyrosine metabolism (map00350); Tyrosinemia Type 2 (or Richner-Hanhart syndrome) (SMP00369); Tyrosinemia Type 3 (TYRO3) (SMP00370); Tyrosinemia Type I (SMP00218); Tyrosinemia, transient, of the newborn (SMP00494)

Associated metabolites:
Homogentisic acid; Maleylacetoacetic acid; Fe2+; Oxygen

Gene Ontology:
Biological process: tyrosine catabolic process; L-phenylalanine catabolic process; cellular nitrogen compound metabolic process
Cellular component: cytosol
Function: homogentisate 1,2-dioxygenase activity; oxidoreductase activity, acting on single donors with incorporation of molecular oxygen, incorporation of two atoms of oxygen; catalytic activity; oxidoreductase activity; oxidoreductase activity, acting on single donors with incorporation of molecular oxygen
Molecular function: homogentisate 1,2-dioxygenase activity; metal ion binding
Process: l-phenylalanine catabolic process; tyrosine metabolic process; metabolic process; l-phenylalanine metabolic process; cellular metabolic process; oxidation reduction; cellular amino acid and derivative metabolic process; cellular amino acid metabolic process; aromatic amino acid family metabolic process

References:
PMID 14702039, PMID 15489334, PMID 19608861, PMID 16641997, PMID 8782815, PMID 9244427, PMID 10876237, PMID 9154114, PMID 9529363, PMID 9630082, PMID 10205262, PMID 10340975, PMID 10482952, PMID 10594001